Human steroid biosynthesis for the oncologist
Human steroid biosynthesis for the oncologist. Mary Louise Auchus, et al. J Investig Med. ;60(2):495-503. PMC3653186, F1a

A, A conceptual model for steroid biosynthesis. Classical steroid production begins with a tropic stimulus, which drives the conversion of cholesterol to pregnenolone and maintenance of the downstream enzymes in the steroidogenic cell. Peripheral tissues and target cells further metabolize these steroids. B, Major steroidogenic pathways in human beings. Enzymes are indicated above and aside arrows, and main product steroids of the adrenals, testis, and ovary are underlined. Thin line from 17-hydroxy-(17OH)-progesterone to androstenedione indicates minor pathway. C, Canonical terminal steps of T synthesis from DHEA(S) and fates of T in different tissues. T acts directly on AR or indirectly after metabolism to DHT, and aromatase changes the biological activity of T via metabolism to E2.

Possible Homo sapiens genes, matched automatically to the figure's text: STAR, CYP11A1, PTPN5
